C12: Ubiquitin C-terminal hydrolase
Organism: Homo sapiens
Source: scConnect, family

Members (3):
- BAP1, UCHL1, UCHL3